NnrR regulon
Sinorhizobium meliloti 1021, RegPrecise 3

Biological process: Denitrification
Effector: Nitric oxide
Regulator family: CRP
Regulator locus tag: SMa1245
Regulog: NnrR - Rhizobiales
Regulator type: Transcription factor
Regulation mode: activator
Size: 32 genes in 12 operons
Method: comparative genomics reconstruction; positions are relative to the first gene's start codon

Regulated operons:
Operon PF00034-SMa1259-PF10006-PF01883
  Site: GTTTGCTCCCCGTCAAAG at -84 (score 4.7)
  PF00034 (SMa1261): hypothetical protein
  SMa1259: hypothetical protein
  PF10006 (SMa1256): putative universal stress protein
  PF01883 (SMa1255): PaaD-like protein (DUF59) involved in Fe-S cluster assembly
Operon nnrR-azu1
  Site: ATTTGACAAGCATCAAAG at -91 (score 4.2)
  nnrR (SMa1245): Nitric oxide-responding transcriptional regulator NnrR, Crp family
  azu1 (SMa1243): Pseudoazurin precursor
Operon nirK-nirV
  Sites: CTTTGACAATTGGCAAAG at -191 (score 4.7); GTTTGTTCCACCTCAAAG at -90 (score 4.8)
  nirK (SMa1250): Copper-containing nitrite reductase (EC 1.7.2.1)
  nirV (SMa1247): Nitrite reductase accessory protein NirV
Operon nnrS
  Sites: CTTTGAGGTGGAACAAAC at -173 (score 4.8); CTTTGCCAATTGTCAAAG at -72 (score 4.7)
  nnrS (SMa1252): NnrS protein involved in response to NO
Operon norE
  Site: CTTTGATCGAGAGCAAAG at -57 (score 4.9)
  norE (SMa1279): Nitric oxide reductase activation protein NorE
Operon nnrX-PF01136-PF01136-SMa1294
  Site: CTTTGCTCCAGCGCAAAT at -88 (score 5.1)
  nnrX (SMa1289): Putative lipid carrier protein
  PF01136 (SMa1291): Putative protease
  PF01136 (SMa1292): Putative protease
  SMa1294: hypothetical protein
Operon ubiD-ubiX
  Site: ATTTGCGCTGGAGCAAAG at -107 (score 5.1)
  ubiD (SMa1288): 3-polyprenyl-4-hydroxybenzoate carboxy-lyase (EC 4.1.1.-)
  ubiX (SMa1285): 3-polyprenyl-4-hydroxybenzoate carboxy-lyase UbiX (EC 4.1.1.-)
Operon PF02915
  Site: CTTTGCGCCAGATCAACT at -107 (score 4.7)
  PF02915 (SMa1178): Rubrerythrin
Operon nosR-nosZ-nosD-nosF-nosY-nosL-nosX-hmp
  Site: AGTTGATCTGGCGCAAAG at -82 (score 4.7)
  nosR (SMa1179): Nitrous oxide reductase maturation protein
  nosZ (SMa1182): Nitrous-oxide reductase (EC 1.7.99.6)
  nosD (SMa1183): Nitrous oxide reductase maturation protein NosD
  nosF (SMa1184): Nitrous oxide reductase maturation protein NosF (ATPase)
  nosY (SMa1185): Nitrous oxide reductase maturation transmembrane protein NosY
  nosL (SMa1186): Nitrous oxide reductase maturation protein, outer-membrane lipoprotein NosL
  nosX (SMa1188): Nitrous oxide reductase maturation periplasmic protein NosX
  hmp (SMa1191): Flavohemoprotein (Hemoglobin-like protein) (Flavohemoglobin) (Nitric oxide dioxygenase) (EC 1.14.12.17)
Operon dnrN-nnrS2
  Site: GTTTGCGCAAGCGCAAAG at -141 (score 5.4)
  dnrN (SMa1195): Nitric oxide-dependent regulator DnrN or NorA
  nnrS2 (SMa1194): NnrS protein involved in response to NO
Operon hemN
  Site: CTTTGACATTGCGCAAAG at -85 (score 5.1)
  hemN (SMa1266): Coproporphyrinogen III oxidase, oxygen-independent (EC 1.3.99.22)
Operon norC-norB-norQ-norD
  Site: GTTTGCCGAAACGCAAAG at -145 (score 4.9)
  norC (SMa1276): Nitric-oxide reductase subunit C (EC 1.7.99.7)
  norB (SMa1273): Nitric-oxide reductase subunit B (EC 1.7.99.7)
  norQ (SMa1272): Nitric oxide reductase activation protein NorQ
  norD (SMa1269): Nitric oxide reductase activation protein NorD
